Organism: Bacillus amyloliquefaciens FZB42
Source: RegPrecise 3
Regulator type: Transcription factor
Size: 1 genes in 1 operons
Method: comparative genomics reconstruction; positions are relative to the first gene's start codon

Regulated operons:
Operon ycxC
  Site: ATCTGTACC-(0)-GGTACAGTT-(12)-CATTGTACT at -107 (score 13.3)
  ycxC (RBAM_003720): DMT superfamily drug/metabolite transporter

Regulon: YcxD regulon
Biological process: Multidrug efflux
Regulator family: GntR/MocR
Regulator locus tag: RBAM_003730
Regulog: YcxD - Bacillales
